Olfr1321 (MGI:MGI:3031155)
Organism: Mus musculus
Type: Gene Ontology causal activity model

Annotated activities:
- Or5o1 acts causally upstream of or within G protein-coupled receptor signaling pathway [sequence alignment: PMID 14611657]
- Or5o1 acts causally upstream of or within sensory perception of smell [sequence alignment: PMID 14611657]
- Or5o1 has olfactory receptor activity [sequence alignment: PMID 14611657]
Other statements:
- Or5o1 (located in membrane) [sequence alignment: PMID 14611657]